Lipopolysaccharides
Mesocricetus auratus, Comparative Toxicogenomics Database, MeSH D008070

Lipopolysaccharides results in increased activity of mRNA:
- PLA2G7 (PMID 10409262)

Lipopolysaccharides results in increased activity of protein:
- PLA2G7 (PMID 10409262)

Effects on cell and tissue processes:
- Lipopolysaccharides results in increased leukocyte tethering or rolling, in Mouth Mucosa (PMID 9372310)
- Thalidomide inhibits the reaction [Lipopolysaccharides results in increased leukocyte tethering or rolling], in Mouth Mucosa (PMID 9372310)
